Reaction: 4-Methyl-N-methyl-N-(2-phenyl-2H-pyrazol-3-yl)-benzene sulfonamide + NADPH + O2 <-> 4-Hydroxymethyl-N-methyl-N-(2-phenyl-2H-pyrazol-3-yl)-benzene sulfonamide + NADP+ + H2O (SABIO-RK)

Homo sapiens: unspecific monooxygenase (EC 1.14.14.1).
  O2 + 4-Methyl-N-methyl-N-(2-phenyl-2H-pyrazol-3-yl)-benzene sulfonamide + NADPH => 4-Hydroxymethyl-N-methyl-N-(2-phenyl-2H-pyrazol-3-yl)-benzene sulfonamide + H2O + NADP+; rate law Michaelis-Menten; recombinant; pH 7.4, 28 °C; kcat/Km(4-Methyl-N-methyl-N-(2-phenyl-2H-pyrazol-3-yl)-benzene sulfonamide) 1.333e+05 M^-1 s^-1, concentration(unknown compound) 2e-08 to 1e-07 M, kcat 0.6667 ± 0.1333 s^-1, concentration(4-Methyl-N-methyl-N-(2-phenyl-2H-pyrazol-3-yl)-benzene sulfonamide) 0 to 0.0001 M, Km(4-Methyl-N-methyl-N-(2-phenyl-2H-pyrazol-3-yl)-benzene sulfonamide) 5e-06 ± 3e-06 M
Oryctolagus cuniculus: unspecific monooxygenase (EC 1.14.14.1).
  4-Methyl-N-methyl-N-(2-phenyl-2H-pyrazol-3-yl)-benzene sulfonamide + NADPH + O2 => 4-Hydroxymethyl-N-methyl-N-(2-phenyl-2H-pyrazol-3-yl)-benzene sulfonamide + NADP+ + H2O; rate law Michaelis-Menten; pH 7.4, 28 °C; Km(4-Methyl-N-methyl-N-(2-phenyl-2H-pyrazol-3-yl)-benzene sulfonamide) 1e-05 ± 2e-06 M, kcat 0.6667 ± 0.08333 s^-1, kcat/Km(4-Methyl-N-methyl-N-(2-phenyl-2H-pyrazol-3-yl)-benzene sulfonamide) 6.667e+04 M^-1 s^-1, concentration(unknown compound) 2e-08 M, concentration(4-Methyl-N-methyl-N-(2-phenyl-2H-pyrazol-3-yl)-benzene sulfonamide) 0 to 0.0001 M